Organism: Homo sapiens

Complexes listed under this subunit:
1. [this subunit] x2 [PDB; PDB:6n9o, PDB:6vfe, PDB:7z1x, PDB:5wqt]

Subunit: GSDMD